An enzyme

[Reaction]
Exonucleolytic cleavage in the 5'- to 3'-direction to yield nucleoside 3'-phosphates

This enzyme is spleen exonuclease.
EC 3.1.16.1
Class: Hydrolases > Acting on ester bonds > Exonucleases that are active with either ribo- or deoxyribonucleic acids and produce 3'-phosphomonoesters
Also called: 3'-exonuclease; spleen phosphodiesterase; 3'-nucleotide phosphodiesterase; phosphodiesterase II

[Comment]
Preference for single-stranded substrate.

[History]
EC 3.1.16.1 created 1972 as EC 3.1.4.18, transferred 1978 to EC 3.1.16.1

[References]
Bernardi et al. Spleen acid nuclease. In: Boyer, P.D. (Ed.), The Enzymes, 3rd ed., vol. 4, Academic Press, New York, 1971, p. 329-336.
